Pathway figure: Metabolic Engineering and Regulation of Diol Biosynthesis from Renewable Biomass in Escherichia coli
Paper: Metabolic Engineering and Regulation of Diol Biosynthesis from Renewable Biomass in Escherichia coli. Tong Wu, et al. Biomolecules. 2022 May;12(5):715. PMC9138338, F2

Caption: Biosynthetic pathways of diols from other carbon sources in E. coli. The green areas represent EG biosynthesis from xylose, the blue areas represent the biosynthetic pathway of 1,3-PDO from glycerol, and the purple areas represent the metabolic pathway of 1,4-BDO from other carbon sources. The gray areas represent the carbon sources for diol biosynthesis, and the applications of diols, respectively. xdh: D-xylose dehydrogenase; yjhG: D-xylonate dehydratase; yjhH: 2-dehydro-3-deoxy-d-xylonate aldolase; yqhD: alcohol dehydrogenase; glpF: glycerol facilitator; dhaB: glycerol dehydratase; xylB: D-xylose dehydrogenase; xylC: D-xylonate dehydratase; xylD: 2-dehydro-3-deoxy-d-xylonate dehydratase; xylX: α-ketoglutaric semialdehyde dehydrogenase; araA: L-arabinose dehydrogenase; araB: L-arabinolactonase; araC: L-arabonate dehydratase; araD: α-keto-3-deoxy-L-arabonate dehydratase; kivD: α-keto acid decarboxylase; udh: uronate dehydrogenase; garD: D-galactarate dehydratase; ycbC: 5-keto-4-deoxy-D-glucarate dehydratase.
